An enzyme

Reaction:
(2E,6E)-farnesyl diphosphate = (-)-5-epieremophilene + diphosphate

Reactions in KEGG:
trans,trans-Farnesyl diphosphate <=> (-)-5-Epieremophilene + Diphosphate (R12261)

Substrates:
(2E,6E)-farnesyl diphosphate

Products:
(-)-5-epieremophilene; diphosphate

The enzyme described above: (-)-5-epieremophilene synthase
EC 4.2.3.199
Class: Lyases > Carbon-oxygen lyases > Acting on phosphates
Systematic name: (2E,6E)-farnesyl-diphosphate diphosphate-lyase [cyclizing, (-)-epieremophilene-forming]
Also called: STPS1 (gene name); STP2 (gene name); STP3 (gene name)

Comment:
The plant Salvia miltiorrhiza (danshen) produces three different forms of the enzyme, encoded by paralogous genes, that exhibit different spacial expression patterns and respond differently to hormone treatment.

Orthologs:
(-)-5-epieremophilene synthase (STPS, K23173)

History:
EC 4.2.3.199 created 2018

References:
Fang X et al. Identification of a Novel (-)-5-Epieremophilene Synthase from Salvia miltiorrhiza via Transcriptome Mining. Front Plant Sci 8:627 (2017) PMID:28487717
